Pathway: L-histidine biosynthesis
Organism: Anaeromyxobacter dehalogenans (strain 2CP-C)

Class: Amino-acid biosynthesis

Sub-pathway: L-histidine from 5-phospho-alpha-D-ribose 1-diphosphate
Step 1 of 9: ATP phosphoribosyltransferase, gene hisG (Adeh_0363), UniProt Q2IMV6, EC 2.4.2.17
  1-(5-phospho-beta-D-ribosyl)-ATP + diphosphate = 5-phospho-alpha-D-ribose 1-diphosphate + ATP [RHEA:18473]
  Location: Cytoplasm
  Evidence for the pathway: by sequence model
Step 1 of 9: ATP phosphoribosyltransferase regulatory subunit, gene hisZ (Adeh_1264), UniProt Q2IQF8
  Location: Cytoplasm
  Function: Required for the first step of histidine biosynthesis. May allow the feedback regulation of ATP phosphoribosyltransferase activity by histidine.
  Evidence for the pathway: by sequence model
Step 4 of 9: 1-(5-phosphoribosyl)-5-[(5-phosphoribosylamino)methylideneamino] imidazole-4-carboxamide isomerase, gene hisA (Adeh_0715), UniProt Q2INW2, EC 5.3.1.16
  1-(5-phospho-beta-D-ribosyl)-5-[(5-phospho-beta-D-ribosylamino)methylideneamino]imidazole-4-carboxamide = 5-[(5-phospho-1-deoxy-D-ribulos-1-ylimino)methylamino]-1-(5-phospho-beta-D-ribosyl)imidazole-4-carboxamide [RHEA:15469]
  Location: Cytoplasm
  Evidence for the pathway: by sequence model
Step 6 of 9: Imidazoleglycerol-phosphate dehydratase, gene hisB (Adeh_0713), UniProt Q2INV5, EC 4.2.1.19
  D-erythro-1-(imidazol-4-yl)glycerol 3-phosphate = 3-(imidazol-4-yl)-2-oxopropyl phosphate + H2O [RHEA:11040]
  Location: Cytoplasm
  Evidence for the pathway: by sequence model
